Interaction networks of chitin enzymes associated with chitin biosynthesis based on the STRING website (focused on a specific protein network in Drosophila melanogaster); (B) Chitin metabolic pathway and related genes in C
Identification of Genes Putatively Involved in Chitin Metabolism and Insecticide Detoxification in the Rice Leaf Folder (Cnaphalocrocis medinalis) Larvae through Transcriptomic Analysis. Hai-Zhong Yu, et al. Int J Mol Sci. 2015 Sep;16(9):21873-21896. PMC4613286, F6

(A) Interaction networks of chitin enzymes associated with chitin biosynthesis based on the STRING website (focused on a specific protein network in Drosophila melanogaster); (B) Chitin metabolic pathway and related genes in C. medinalis. The solid arrow indicates chitin biosynthetic pathway; The dotted arrow and chain line arrow indicates chitin degradation pathway; CDA: chitin deacetylase, CHT: chitinase, Hex: β-l-N-acetylhexosaminidase, CHS: chitin synthase, UAP: UDP-N-acetylglucosamine pyrophosphorylase, PAGM: phosphoacetylglucosamine mutase, NAGK: N-acetyl-d-glucosamine kinase.

Automatic matches of the figure's words to Drosophila melanogaster gene names (unchecked): Gal, Galphai, serp, Nagk
